Pathway figure: Expression patterns of genes in the polysaccharide biosynthesis pathway of D
Paper: Study on the Molecular Mechanism of Arbuscular Mycorrhizal Symbiosis Regulating Polysaccharide Synthesis in Dendrobium officinale. Jiadong Chen, et al. Int J Mol Sci. 2025 Oct;26(19). PMC12524374, F4

Caption: The expression patterns of genes in the polysaccharide biosynthesis pathway of D. officinale. The grids in different colors indicate the relative expression levels
